Effect of HDACI on cell survival signaling pathway in hemorrhagic shock
Creating a Pro-survival and Anti-inflammatory Phenotype by Modulation of Acetylation in Models of Hemorrhagic and Septic Shock. Yongqing Li, et al. Adv Exp Med Biol. ;710:107-133. PMC4894314, F1

Effect of HDACI on cell survival signaling pathway in hemorrhagic shock. HDACI induce phosphorylation of AKT by inhibition of TRB3 and PTEN. While AKT stimulates transcription of cell survival genes through several other pathways, phosphorylated AKT phosphorylates GSK-3β. Phosphorylated GSK-3β becomes inactivated form, which cannot degrade β-catenin. HDACI can also directly inhibit GSK-3β. Moreover, HDACI induce acetylation and nuclear translocation of β-catenin, leading to downstream survival gene transcription. P phosphorylation, Ac acetylation

Possible Homo sapiens genes, matched automatically to the figure's text: GSK3B, PTEN, CTNNB1
Possible Mus musculus genes, matched automatically to the figure's text: Pten, Ctnnb1, ac
